A lipid-related gene of Caenorhabditis elegans (LIPID MAPS Proteome Database).

GO function: transferase activity, transferring glycosyl groups (IEA)
Domains: Asparagine-linked glycosylation protein 1-like

Together, these records describe algn-1, Protein T26A5.4 (Caenorhabditis elegans).